Target: EBI3
Organism: Homo sapiens
Identifier: Q14213
Protein name: Interleukin-27 subunit beta

Regulation collected from pathway and interaction resources:
- Signalling regulators without a cited paper, each activates EBI3: IL18 [Wang]
- NFKB1 (Nuclear factor NF-kappa-B p105 subunit) induces transcription of EBI3 [CytReg, ENCODE-distal, ENCODE-proximal, ExTRI, RegNetwork, TRED, TRRUST, DoRothEA confidence A; PMID 15728491, 24214980, 9733827]
- RELA (Transcription factor p65) induces transcription of EBI3 [CytReg, ExTRI, RegNetwork, TRED, TRRUST, DoRothEA confidence A; PMID 15728491, 19556516, 9733827]
- FOXP3 (Forkhead box protein P3) regulates transcription of EBI3 [HTRIdb; PMID 20554955]
- NFKBIA (NF-kappa-B inhibitor alpha) represses transcription of EBI3 [TRRUST; PMID 9733827]
- SPI1 (Transcription factor PU.1) induces transcription of EBI3 [ARACNe-GTEx, CytReg, ENCODE-distal, ExTRI, RegNetwork, TRED, DoRothEA confidence D; PMID 15728491]
- Binding partners, no direction known: IL12A [HINT, HPRD, InnateDB; PMID 18033300, 934235, 9342359]; IL27 [HINT, Wang; PMID 20974977, 35579417, 36261006, 36930708]; MDFI [HPRD, SPIKE; PMID 16189514, 16713569]; SMAD3 [HPRD, SPIKE; PMID 15231748, 16189514]

Intercellular roles and location: extracellular, intracellular, ligand, secreted, transmembrane